EC 3.1.3.6: 3'-nucleotidase (BRENDA) (part 1 of 2)
BRENDA pathways: degradation of aromatic, nitrogen containing compounds; purine metabolism
KEGG pathways: Aminobenzoate degradation; Microbial metabolism in diverse environments; Purine metabolism; Pyrimidine metabolism
MetaCyc pathways: adenosine nucleotides degradation II; guanosine nucleotides degradation I; guanosine nucleotides degradation II; guanosine nucleotides degradation III; polyphosphate metabolism

Protein:
- Solanum tuberosum, Hordeum vulgare, Leishmania donovani, Vigna radiata, Leishmania infantum, Leishmania infantum FVM1001JL, Leishmania mexicana, Leishmania mexicana M379, Catharanthus roseus, Shewanella oneidensis, Shewanella oneidensis MR-1 / ATCC 700550, Leishmania major, Leishmania amazonensis, Leishmania amazonensis MHOM/BR/75/Josefa, Tricholoma matsutake, Leishmania chagasi, Leishmania chagasi MHOM/BR/1974/PP75, Crithidia sp. [Nguyen 1987, Brown P.H.; Ho 1986, Nomura 1971, Debrabant 1995, Gbenle 1992, Gbenle 1993, Uchida 1996, Campbell 1991, Debrabant 2000, Debrabant 2001, Yin 2007, Pinchuk 2008, Lakhal-Naouar 2008, Peres-Sampaio 2008, Hatakeyama 2010, Vieira 2011, Paletta-Silva 2011, Guimaraes-Costa 2014, Freitas-Mesquita 2016, Freitas-Mesquita 2017]
- ATCC 30220; Leptomonas seymouri [Debrabant 2001]
- ATCC 30258; Crithidia luciliae [Debrabant 2001]
- ATCC 50083; Crithidia fasciculata [Debrabant 2001]
- ATTC 11745; Crithidia fasciculata [Gottlieb 1985]
- ATTC 30258; Crithidia luciliae, Crithidia luciliae ATTC 30258 [Neubert 1990]
- a single active site is responsible for the 3'-nucleotidase and the nuclease activity; Solanum tuberosum [Suno 1973]
- a single protein is resonsible for nuclease and 3'-nucleotidase activity; Pisum sativum [Naseem 1987]
- also acts as nuclease; Flammulina velutipes [Kurosawa 1985]
- and strain WR683; Leishmania tropica, Leishmania tropica WR664 [Debrabant 2001]
- carrot; Daucus carota [Hinderer 1986]
- endonuclease with 3'-nucleotidase activity; Lentinula edodes [Shimada 1991]
- nuclease A and nuclease B, both with 3'-nucleotidase activity; Camellia sinensis [Imagawa 1982]
- nuclease PA1, nuclease PA2, nuclease PA3; Penicillium sp. [Kazama 1990]
- rye grass; Lolium multiflorum [Hinderer 1986, Hecht 1975]
- starvation for purines and/or phosphates leads to enhanced surface expression; Crithidia luciliae [Alleman 1990]
- strain 1S-CL2D, strain WR657, strain WR684; Leishmania donovani [Debrabant 2001]
- strain EATRO Lab:110 and strain MI427; Trypanosoma brucei [Debrabant 2001]
- strain WR662, strain LV39/CC.1 and strain Friedlin; Leishmania major [Debrabant 2001]
- very low activity; Phytomonas serpens, Phytomonas serpens TCC/USP [Debrabant 2001]
- 3'NT/NU (Q9GNZ4); Leishmania mexicana [BRENDA reference 651547]
- cpdB (P08331); Escherichia coli [Lopez-Villamizar 2016]
- Q9NJI3; Crithidia luciliae [Yamage 2000]
- surE (P0A840); Escherichia coli [Proudfoot 2004]

Natural substrates and products:
- the enzyme cleaves RNA and heat-denatured DNA endonucleolytically producing 5'-mononucleotides and shows 3'-nucleotidase activity; Tricholoma matsutake [Hatakeyama 2010]
- the enzyme is involved in salvage of host-derived purines, which are essential for the survival of the parasite; Leishmania donovani [Debrabant 2001]
- the enzyme is involved in the salvage of preformed purines via the hydrolysis of either 3'-nucleotides or nucleic acids; Crithidia luciliae [Yamage 2000]
- the enzyme must play a critical role in purine salvage of the human pathogen; Trypanosoma brucei, Crithidia fasciculata, Leishmania mexicana, Crithidia luciliae, Leishmania major, Leishmania infantum, Leishmania tropica, Leptomonas seymouri, Leishmania mexicana M379, Leishmania infantum FVM1001JL, Leishmania tropica WR664 [Debrabant 2001]
- the enzyme plays a critical role in purine salvage pathway during the rapid multiplicative expansion of the parasite population within its insect vector. Starvation of the parasite for purines results in the significant up-regulation of both the 3'-nucleotidase/nuclease mRNA and enzyme activity in promastigotes, but not in amastigotes; Leishmania mexicana [BRENDA reference 651547]
- 3'-AMP + H2O -> adenosine + phosphate; Tricholoma matsutake [Hatakeyama 2010]
- 3'-AMP -> ? (processing of exogenously available 3'-nucleotides into a form suitable for transport across the surface membrane of the parasite, which is incapable of purine biosynthesis de novo); Leishmania donovani [Gbenle 1992]
- a 3'-ribonucleotide + H2O -> a ribonucleoside + phosphate; Leishmania amazonensis, Leishmania amazonensis MHOM/BR/75/Josefa, Crithidia sp. [Freitas-Mesquita 2016, Freitas-Mesquita 2017]

Substrates and products:
- bifunctional enzyme with 3'-nucleotidase activity and nuclease activity; Crithidia luciliae [Yamage 2000]
- no hydrolysis of 5'-AMP; Pisum sativum, Solanum tuberosum [Naseem 1987, Nguyen 1987]
- the bifunctional enzyme with 3'-nucleotidase and cyclic diadenylate phosphodiesterase activities also exhibits very high efficiencies for 2 ',3 '-cyclic mononucleotides, c-di-GMP, c-di-AMP, 2',3'-cAMP and bis-4-nitrophenylphosphate; Escherichia coli [Lopez-Villamizar 2016]
- (polyphosphate)n + H2O -> (polyphosphate)(n-1) + phosphate; Escherichia coli [Proudfoot 2004]
- 2'-O-methyladenosine 3'-monophosphate + H2O -> 2'-O-methyladenosine + phosphate; Lolium multiflorum [Hecht 1975]
- 3'-AMP + H2O -> adenosine + phosphate; Pisum sativum, Solanum tuberosum, Hordeum vulgare, Daucus carota, Lolium multiflorum, Flammulina velutipes, Camellia sinensis, Crithidia luciliae, Crithidia luciliae ATTC 30258, Leishmania donovani, Penicillium sp., Leishmania mexicana, Trypanosoma brucei, Crithidia fasciculata, Leishmania major, Leishmania infantum, Leishmania tropica, Leptomonas seymouri, Phytomonas serpens, Leishmania mexicana M379, Leishmania infantum FVM1001JL, Leishmania tropica WR664, Phytomonas serpens TCC/USP, Escherichia coli, Leishmania chagasi, Leishmania chagasi MHOM/BR/1974/PP75, Leishmania amazonensis, Leishmania amazonensis MHOM/BR/75/Josefa, Crithidia sp. [Naseem 1987, Nguyen 1987, Brown P.H.; Ho 1986, Hinderer 1986, Kurosawa 1985, Imagawa 1982, Hecht 1975, Suno 1973, Neubert 1990, Campbell 1991, Kazama 1990, Alleman 1990, BRENDA reference 651547, Debrabant 2001, Proudfoot 2004, Lakhal-Naouar 2008, Vieira 2011, Paletta-Silva 2011, Freitas-Mesquita 2016, Freitas-Mesquita 2017]
- 3'-AMP + H2O -> adenosine + phosphate (74% of the activity with 3'-IMP); Leishmania donovani [Gbenle 1992]
- 3'-AMP + H2O -> adenosine + phosphate (92% of the activity with 3'-IMP); Leishmania donovani [Gbenle 1993]
- 3'-AMP + H2O -> adenosine + phosphate (highly efficient substrate); Escherichia coli [Lopez-Villamizar 2016]
- 3'-CMP + H2O -> cytosine + phosphate; Camellia sinensis, Solanum tuberosum, Penicillium sp., Escherichia coli [Imagawa 1982, Suno 1973, Kazama 1990, Proudfoot 2004]
- 3'-CMP + H2O -> cytosine + phosphate (2% of the activity with 3'-AMP); Crithidia luciliae, Crithidia luciliae ATTC 30258 [Neubert 1990]
- 3'-CMP + H2O -> cytosine + phosphate (23.5% of the activity with 3'-AMP); Solanum tuberosum [Nguyen 1987]
- 3'-CMP + H2O -> cytosine + phosphate (6% of the activity with 3'-IMP); Leishmania donovani [Gbenle 1992]
- 3'-CMP + H2O -> cytosine + phosphate (8% of the activity with 3'-IMP); Leishmania donovani [Gbenle 1993]
- 3'-dAMP + H2O -> 3'-deoxyadenosine + phosphate; Camellia sinensis, Lolium multiflorum [Imagawa 1982, Hecht 1975]
- 3'-dAMP + H2O -> 3'-deoxyadenosine + phosphate (13.3% of the activity with 3'-AMP); Solanum tuberosum [Nguyen 1987]
- 3'-GMP + H2O -> guanosine + phosphate; Camellia sinensis, Solanum tuberosum, Leishmania donovani, Penicillium sp. [Imagawa 1982, Suno 1973, Campbell 1991, Kazama 1990]
- 3'-GMP + H2O -> guanosine + phosphate (21% of the activity with 3'-IMP); Leishmania donovani [Gbenle 1992]
- 3'-GMP + H2O -> guanosine + phosphate (24% of the activity with 3'-IMP); Leishmania donovani [Gbenle 1993]
- 3'-GMP + H2O -> guanosine + phosphate (29% of the activity with 3'-AMP); Daucus carota [Hinderer 1986]
- 3'-GMP + H2O -> guanosine + phosphate (42.2% of the activity with 3'-AMP); Solanum tuberosum [Nguyen 1987]
- 3'-GMP + H2O -> guanosine + phosphate (6% of the activity with 3'-AMP); Crithidia luciliae, Crithidia luciliae ATTC 30258 [Neubert 1990]
- 3'-IMP + H2O -> inosine + phosphate (best substrate); Leishmania donovani [Gbenle 1992, Gbenle 1993]
- 3'-UMP + H2O -> uridine + phosphate; Camellia sinensis, Solanum tuberosum, Leishmania donovani, Penicillium sp. [Imagawa 1982, Suno 1973, Campbell 1991, Kazama 1990]
- 3'-UMP + H2O -> uridine + phosphate (37% of the activity with 3'-IMP); Leishmania donovani [Gbenle 1992]
- 3'-UMP + H2O -> uridine + phosphate (42.3% of the activity with 3'-AMP); Solanum tuberosum [Nguyen 1987]
- 3'-UMP + H2O -> uridine + phosphate (44% of the activity with 3'-AMP); Crithidia luciliae, Crithidia luciliae ATTC 30258 [Neubert 1990]
- 3'-UMP + H2O -> uridine + phosphate (59% of the activity with 3'-IMP); Leishmania donovani [Gbenle 1993]
- 5'-AMP + H2O -> adenosine + phosphate; Escherichia coli [Proudfoot 2004]
- 5'-dGMP + H2O -> deoxyguanosine + phosphate; Escherichia coli [Proudfoot 2004]
- 5'-GMP + H2O -> guanosine + phosphate; Escherichia coli [Proudfoot 2004]
- acetyl-CoA + H2O -> ? (68% of the activity with 3'-AMP); Daucus carota [Hinderer 1986]
- adenosine 3',5'-diphosphate + H2O -> ?; Crithidia luciliae, Crithidia luciliae ATTC 30258, Leishmania donovani [Neubert 1990, Campbell 1991]
- adenosine 3',5'-diphosphate + H2O -> ? (83% of the activity with 3'-AMP); Daucus carota [Hinderer 1986]
- adenosine 3'-phenylphosphonate + H2O -> (not stated); Vigna radiata [Uchida 1996]
- CoA-SH + H2O -> ? (53% of the activity with 3'-AMP); Daucus carota [Hinderer 1986]
- malonyl-CoA + H2O -> ? (53% of the activity with 3'-AMP); Daucus carota [Hinderer 1986]
- p-nitrophenyl phosphate + H2O -> p-nitrophenol + phosphate; Escherichia coli [Proudfoot 2004]
- poly(I) + H2O -> ? (low activity); Tricholoma matsutake [Hatakeyama 2010]
- polyadenylic acid + H2O -> ?; Tricholoma matsutake [Hatakeyama 2010]
- polycytidylic acid + H2O -> ? (low activity); Tricholoma matsutake [Hatakeyama 2010]
- polyuridylic acid + H2O -> ?; Tricholoma matsutake [Hatakeyama 2010]
- uridine 3'-phenylphosphonate + H2O -> (not stated); Vigna radiata [Uchida 1996]

Metals and ions:
- Ca2+ (stimulation, no absolute requirement); Pisum sativum [Naseem 1987]
- Ca2+ (the enzyme activity is enhanced by 2 mM Co2+); Escherichia coli [Lopez-Villamizar 2016]
- Co2+ (KD: 46.9 +/- 5.66 microM Co2+ with p-nitrophenyl phosphate, KD: 10.7 +/- 1.07 microM Co2+ with 5'-AMP); Escherichia coli [Proudfoot 2004]
- Co2+ (the enzyme activity is strongly enhanced by 2 mM Co2+); Escherichia coli [Lopez-Villamizar 2016]
- Mg2+ (KD: 224.7 +/- 35.1 microM Mg2+ with p-nitrophenyl phosphate, KD: 140.0 +/- 9.99 microM Mg2+ with 5'-AMP); Escherichia coli [Proudfoot 2004]
- Mg2+ (stimulation, no absolute requirement); Pisum sativum [Naseem 1987]
- Mn2+ (2 mM used in assay conditions); Escherichia coli [Lopez-Villamizar 2016]
- Mn2+ (KD: 7.24 +/- 0.71 microM Mn2+ with p-nitrophenyl phosphate, KD: 2.23 +/- 0.14 micorM Mn2+ with 5'-AMP); Escherichia coli [Proudfoot 2004]
- NaCl (at 0.1 M, purified enzyme, 58% reduced activity after 30 min at 37°C); Tricholoma matsutake [Hatakeyama 2010]
- Ni2+ (KD: 72.3 +/- 7.61 microM Ni2+ with p-nitrophenyl phosphate, KD: 29.4 +/- 3.69 microM Ni2+ with 5'-AMP); Escherichia coli [Proudfoot 2004]
- Zn2+ (2 mol Zn2+ per mol of enzyme, nuclease PA3, the Zn atoms are chelating to some of the His residues and have important roles in the enzymatic activity); Penicillium sp. [Kazama 1990]
- Zn2+ (the enzyme contains a metal cofactor Zn2+-binding domain); Leishmania mexicana [BRENDA reference 651547]

Activators (+):
- 3'NT/NU is not up-regulated when parasites are cultured under purine starvation conditions; Leishmania major [Lakhal-Naouar 2008]
- monosodium glutamate (avtivation); Solanum tuberosum [Nguyen 1987]

Inhibitors (-):
- 2'-deoxyadenosine 3'-phosphate; Leishmania donovani [Gbenle 1992, Gbenle 1993]
- 5'-AMP; Leishmania donovani [Gbenle 1992, Gbenle 1993]
- 5'-GMP; Solanum tuberosum [Nguyen 1987]
- 5'-GMP (reversible and uncompetitive inhibition); Leishmania amazonensis [Freitas-Mesquita 2016]
- 8-hydroxyquinoline; Pisum sativum [Naseem 1987]
- ADP; Leishmania donovani [Gbenle 1992, Gbenle 1993]
- ammonium tetrathiomolybdate (40% inhibition at 1 mM); Leishmania amazonensis [Paletta-Silva 2011]
- ATP; Leishmania donovani, Escherichia coli [Gbenle 1992, Gbenle 1993, Proudfoot 2004]
- beta,gamma-methylene-GTP; Leishmania amazonensis [Freitas-Mesquita 2016]
- Cd2+; Leishmania amazonensis [Paletta-Silva 2011]
- Co2+; Camellia sinensis, Solanum tuberosum [Imagawa 1982, Nomura 1971]
- CTP; Escherichia coli [Proudfoot 2004]
- Cu2+; Flammulina velutipes, Camellia sinensis, Lentinula edodes [Kurosawa 1985, Imagawa 1982, Shimada 1991]
- Cu2+ (over 95% uinhibition at 1 mM); Leishmania amazonensis [Paletta-Silva 2011]
- dATP; Escherichia coli [Proudfoot 2004]
- dCTP; Escherichia coli [Proudfoot 2004]
- dGTP; Escherichia coli [Proudfoot 2004]
- dithiothreitol; Leishmania donovani, Crithidia luciliae [Gbenle 1992, Neubert 1990]
- dTTP; Escherichia coli [Proudfoot 2004]
- EDTA; Pisum sativum, Solanum tuberosum, Leishmania donovani, Crithidia luciliae, Lentinula edodes [Naseem 1987, Nguyen 1987, Nomura 1971, Gbenle 1992, Neubert 1990, Gbenle 1993, Campbell 1991, Shimada 1991]
- Fe3+; Camellia sinensis [Imagawa 1982]
- GDP; Leishmania amazonensis [Freitas-Mesquita 2016]
- GTP; Escherichia coli, Leishmania amazonensis [Proudfoot 2004, Freitas-Mesquita 2016]
- GTP (66% inhibition at pH 8.0 and 1 0.1 mM); Tricholoma matsutake [Hatakeyama 2010]
- guanosine; Leishmania amazonensis [Freitas-Mesquita 2016]
- guanosine tetraphosphate; Leishmania amazonensis [Freitas-Mesquita 2016]
- Hg2+; Flammulina velutipes, Lentinula edodes [Kurosawa 1985, Shimada 1991]
- ITP; Escherichia coli [Proudfoot 2004]
- Mg2+; Camellia sinensis [Imagawa 1982]
- Mn2+; Camellia sinensis, Solanum tuberosum [Imagawa 1982, Nomura 1971]
- molybdate; Leishmania amazonensis [Paletta-Silva 2011]
- p-hydroxymercuribenzoate; Leishmania donovani [Gbenle 1993]
- phosphate; Solanum tuberosum, Catharanthus roseus [Nguyen 1987, Yin 2007]
- Sodium citrate; Leishmania donovani [Gbenle 1993]
- TTP; Escherichia coli [Proudfoot 2004]
- UTP; Escherichia coli [Proudfoot 2004]
- vanadate (30% inhibition at 1 mM); Leishmania amazonensis [Paletta-Silva 2011]
- Zn2+; Solanum tuberosum, Leishmania donovani [Nomura 1971, Gbenle 1992]
- Zn2+ (ZnCl2); Solanum tuberosum [Nguyen 1987]

Ki:
- 0.00371 mM for GDP (at pH 7.4 and 25°C); Leishmania amazonensis [Freitas-Mesquita 2016]
- 0.00479 mM for 5'-GMP (at pH 7.4 and 25°C); Leishmania amazonensis [Freitas-Mesquita 2016]
- 0.00503 mM for GTP (at pH 7.4 and 25°C); Leishmania amazonensis [Freitas-Mesquita 2016]
- 0.01732 mM for beta,gamma-methylene-GTP (at pH 7.4 and 25°C); Leishmania amazonensis [Freitas-Mesquita 2016]
- 0.03229 mM for guanosine (at pH 7.4 and 25°C); Leishmania amazonensis [Freitas-Mesquita 2016]
- 0.05663 mM for guanosine tetraphosphate (at pH 7.4 and 25°C); Leishmania amazonensis [Freitas-Mesquita 2016]
- 24.1 mM for ATP (with 3'-AMP as substrate); Escherichia coli [Proudfoot 2004]

KM:
- Michaelis-Menten kinetics; Leishmania amazonensis [Paletta-Silva 2011]
- 0.0002 mM for 3'-AMP (at pH 7.4 and 25°C); Leishmania amazonensis [Freitas-Mesquita 2016]
- 0.0005 mM for 3'-AMP; Solanum tuberosum [Nguyen 1987]
- 0.014 mM for 3'-AMP (at pH 7.5 and 37°C); Escherichia coli [Lopez-Villamizar 2016]
- 0.02 mM for (Polyphosphate)n (+/- 0.003); Escherichia coli [Proudfoot 2004]
- 0.072 mM for 3'-GMP; Solanum tuberosum [Suno 1973]
- 0.088 mM for 3'-AMP (pH 7.4, 25°C); Leishmania amazonensis [Paletta-Silva 2011]
- 0.1 mM for 3'-AMP (+/- 0.01); Escherichia coli [Proudfoot 2004]
- 0.12 mM for 3'-AMP; Lolium multiflorum [Hecht 1975]
- 0.16 mM for 3'-AMP; Leishmania donovani [Campbell 1991]
- 0.17 mM for 3'-AMP; Leishmania donovani [Gbenle 1992]
- 0.26 mM for 5'-GMP (+/- 0.05); Escherichia coli [Proudfoot 2004]
- 0.28 mM for 3'-IMP; Leishmania donovani [Gbenle 1992]
- 0.28 mM for 5'-dGMP (+/- 0.04); Escherichia coli [Proudfoot 2004]
- 0.32 mM for 3'-AMP; Leishmania donovani [Gbenle 1993]
- 0.32 mM for 5'-AMP (+/- 0.04); Escherichia coli [Proudfoot 2004]
- 0.37 mM for 3'-CMP (+/- 0.08); Escherichia coli [Proudfoot 2004]
- 0.72 mM for 3'-AMP; Solanum tuberosum [Suno 1973]
- 2.2 mM for 3'-CMP; Solanum tuberosum [Suno 1973]
- 2.49 mM for p-nitrophenyl phosphate (+/- 0.4); Escherichia coli [Proudfoot 2004]
- 5 mM for 3'-UMP; Solanum tuberosum [Suno 1973]

kcat:
- 0.05 s-1 for (Polyphosphate)n (+/- 0.005); Escherichia coli [Proudfoot 2004]
- 11 s-1 for 5'-GMP (+/- 0.87); Escherichia coli [Proudfoot 2004]
- 176 s-1 for 3'-AMP (at pH 7.5 and 37°C); Escherichia coli [Lopez-Villamizar 2016]
- 3.55 s-1 for p-nitrophenyl phosphate (+/- 0.16); Escherichia coli [Proudfoot 2004]
- 4.9 s-1 for 5'-AMP (+/- 0.3); Escherichia coli [Proudfoot 2004]
- 5.93 s-1 for 3'-CMP (+/- 0.44); Escherichia coli [Proudfoot 2004]
- 8.04 s-1 for 5'-dGMP (+/- 0.39); Escherichia coli [Proudfoot 2004]
- 9.84 s-1 for 3'-AMP (+/- 0.37); Escherichia coli [Proudfoot 2004]

kcat/KM:
- 13000 mM-1 s-1 for 3'-AMP (at pH 7.5 and 37°C); Escherichia coli [Lopez-Villamizar 2016]

Specific activity:
- 3'-nucleotidase activity during several days of culturing at different phosphate concentrations, overview; Leishmania chagasi [Vieira 2011]
- 0.1 µmol/min/mg (+/- 0.01, polyphosphate); Escherichia coli [Proudfoot 2004]
- 10 µmol/min/mg (+/- 0.61, 5'-AMP); Escherichia coli [Proudfoot 2004]
- 12.1 µmol/min/mg (+/- 0.90, 3'-CMP); Escherichia coli [Proudfoot 2004]
- 16.4 µmol/min/mg (+/- 0.80, 5'-dGMP); Escherichia coli [Proudfoot 2004]
- 1827 µmol/min/mg; Leishmania donovani [Campbell 1991]
- 20.1 µmol/min/mg (+/- 0.76, 3'-AMP); Escherichia coli [Proudfoot 2004]
- 22.4 µmol/min/mg (+/- 1.78, 5'-GMP); Escherichia coli [Proudfoot 2004]
- 2310 µmol/min/mg; Crithidia luciliae [Neubert 1990]
- 2345 µmol/min/mg; Leishmania donovani [Gbenle 1992]
- 375 µmol/min/mg; Hordeum vulgare [Brown P.H.; Ho 1986]
- 7.24 µmol/min/mg (+/- 0.34, p-nitrophenyl phosphate); Escherichia coli [Proudfoot 2004]
- 7900 µmol/min/mg (purified enzyme, pH 8.0, 37°C); Tricholoma matsutake [Hatakeyama 2010]

Function:
- ecto-3'-nucleotidase activity is 60fold higher than that of ecto-5'-nucleotidase in Leishmania amazonensis. Additionally, ecto-3'-nucleotidase activity is 2fold higher in virulent Leishmania amazonensis cells than in avirulent ones; Leishmania amazonensis [Paletta-Silva 2011]
- macrophage-parasite interaction increases by 45% when the organism is grown at low phosphate concentration, as compared to the parasites grown in the presence of high phosphate concentrations, macrophages from female BALB/c mice; Leishmania chagasi [Vieira 2011]
- physiological function (3'-nucleotidase activity modulated by external stimuli, e.g. phosphate concentration, are involved in parasite-macrophage interaction); Leishmania chagasi [Vieira 2011]
- physiological function (La3'-nucleotidase plays a significant role in the generation of adenosine, which contribute to mammalian host immune response impairment and establishment of infection, possible involvement of ecto-3'-nucleotidase in cellular adhesion); Leishmania amazonensis [Paletta-Silva 2011]
- physiological function (enzyme displays higher activity in parasites cultured in low phosphate medium. Both promastigotes grown in low or high phosphate medium are capable of inducing the release of neutrophil extracellular traps from human neutrophils in a dose- and time-dependent manner. Parasites grown in low phosphate have 2.4 times higher survival rate than high phosphate promastigotes. Neutrophil extracellular traps disruption is prevented by the treatment of the parasites with inhibitor ammonium tetrathiomolybdate. Inhibition of the enzyme by 3'-AMP, 5'-GMP, or ammonium tetrathiomolybdate decreases promastigote survival upon interaction with neutrophils); Leishmania infantum [Guimaraes-Costa 2014]
- physiological function (the enzyme plays a role in parasite escape from neutrophil extracellular traps, one of the first mechanisms of the host immune system for preventing infection); Leishmania amazonensis [Freitas-Mesquita 2017]

Expression:
- up-regulated (the activity and expression of the enzyme are increased when the parasites are submitted to purine starvation); Leishmania amazonensis [Freitas-Mesquita 2017]

Localisation:
- cell surface (the 3'-nucleotidase activity is exclusively located on the Leishmania amazonensis external surface); Leishmania amazonensis [Paletta-Silva 2011]
- endoplasmic reticulum (the N-terminal signal peptide targets the enzyme into the endoplasmic reticulum); Leishmania donovani [Debrabant 2000]
- membrane; Leishmania amazonensis [Paletta-Silva 2011]
- membrane (cell surface membrane-anchored protein, the C-terminal domain of the enzyme functions to anchor this protein into the parasite cell surface membrane); Leishmania donovani [Debrabant 2000]
- membrane (outer membrane); Shewanella oneidensis [Pinchuk 2008]
- membrane (surface membrane); Leishmania mexicana [BRENDA reference 651547]
- membrane (surface membrane anchored enzyme); Trypanosoma brucei, Crithidia fasciculata, Leishmania donovani, Leishmania mexicana, Crithidia luciliae, Leishmania major, Leishmania infantum, Leishmania tropica, Leptomonas seymouri, Phytomonas serpens [Debrabant 2001]
- plasma membrane; Leishmania donovani, Crithidia luciliae, Leishmania major [Gbenle 1992, Neubert 1990, Lakhal-Naouar 2008]
- plasma membrane (55% on the outer surface and the remaining activity presumably on the inside of the plasma membrane); Leishmania donovani [Gbenle 1993]
- plasma membrane (enzyme oriented outward); Leishmania donovani [Debrabant 1995]
- plasma membrane (starvation for purines and/or phosphates leads to enhanced surface expression); Crithidia luciliae [Alleman 1990]
- plasma membrane (surface membrane associated); Leishmania donovani [Campbell 1991]

Source tissue:
- ecto-3'-nucleotidase activity is 2fold higher when Leishmania chagasi is grown at low phosphate concentration. Activity is higher in metacyclic than in non-metacyclic forms grown at low or high phosphate concentrations; Leishmania chagasi [Vieira 2011]
- aleurone layer (incubation with gibberellic acids enhances the secretion of an enzyme with ribonuclease, deoxyribonuclease and 3'-nucleotidase activity); Hordeum vulgare [Brown P.H.; Ho 1986]
- cell culture; Daucus carota [Hinderer 1986]
- culture condition:Warrens medium-grown cell (cells grown at 22°C exhibit the same ecto-3'-nucleotidase activities than cells grown at 28°C); Leishmania amazonensis [Peres-Sampaio 2008]
- fruit body; Lentinula edodes, Tricholoma matsutake [Shimada 1991, Hatakeyama 2010]
- fruit body (stem part); Flammulina velutipes [Kurosawa 1985]
- leaf; Camellia sinensis [Imagawa 1982]
- promastigote; Leishmania donovani, Leishmania amazonensis, Leishmania chagasi, Leishmania infantum [Debrabant 1995, Peres-Sampaio 2008, Vieira 2011, Paletta-Silva 2011, Guimaraes-Costa 2014, Freitas-Mesquita 2016]
- promastigote (stage-specific enzyme, being expressed by promastigote forms, but not by amastigotes); Leishmania mexicana [BRENDA reference 651547]
- promastigote exclusively expressed in promastigotes; Leishmania major [Lakhal-Naouar 2008]
- seed; Pisum sativum [Naseem 1987]
- tuber; Solanum tuberosum [Nguyen 1987, Suno 1973, Nomura 1971]

References:
[Naseem 1987] Naseem, I.; Hadi, S.M. Single-strand-specific nuclease of pea seeds: glycoprotein nature and associated nucleotidase activity (1987), Arch. Biochem. Biophys., 255, 437-445.
[Nguyen 1987] Nguyen, T.T.; Palcic, M.M.; Hadziyev, D. High-performance liquid chromatographic assay of potato tuber 3'-nucleotidase (1987), J. Chromatogr., 391, 257-265.
[Brown P.H.; Ho 1986] Brown P.H.; Ho, T.D. Barley aleurone layers secrete a nuclease in response to gibberellic acid. Purification and partial characterization of the associated ribonuclease, deoxyribonuclease and 3'-nucleotidase activities (1986), Plant Physiol., 82, 801-806.
[Hinderer 1986] Hinderer, W.; Seitz, H.U. In vitro inhibition of carrot chalcone synthase by 3'-nucleotidase: the role of the 3-phosphate group of malonyl-coenzyme A in flavonoid biosynthesis (1986), Arch. Biochem. Biophys., 246, 217-224.
[Kurosawa 1985] Kurosawa, S.; Katoh, K.; Yokomichi, H. Separation and characterization of alkaline nuclease in the fruit body of Flammulina velutipes (1985), Agric. Biol. Chem., 49, 2181-2183.
[Gottlieb 1985] Gottlieb, M. Enzyme regulation in a trypanosomatid: effect of purine starvation on levels of 3-nucleotidase activity (1985), Science, 227, 72-74.
[Imagawa 1982] Imagawa, H.; Toryu, H.; Ozawa, T.; Takino, Y. Purification and characterization of nucleases from tea leaves (1982), Agric. Biol. Chem., 46, 1261-1269.
[Hecht 1975] Hecht, S.M.; Hawrelak, S.D. Hydrolysis of ribonucleoside 3-diphosphates by rye grass 3'-nucleotidase (1975), Biochemistry, 14, 974-980.
[Suno 1973] Suno, M.; Nomura, A.; Mizuno, Y. Studies on 3-nucleotidase-nuclease from potato tubers. II. Further studies on substrate specificity and mode of action (1973), J. Biochem., 73, 1291-1297.
[Nomura 1971] Nomura, A.; Suno, M.; Mizuno, Y. Studies on 3'-nucleotidase-nuclease from potato tubers. I. Purification and some properties of the enzyme (1971), J. Biochem., 70, 993-1001.
[Debrabant 1995] Debrabant, A.; Gottlieb, M.; Dwyer, D.M. Isoaltion and chacterization of the gene encoding the surface membrane 3'-nucleotidase/nuclease of Leishmania donovani (1995), Mol. Biochem. Parasitol., 71, 51-63.
[Gbenle 1992] Gbenle, G.O.; Dwyer, D.M. Purification and properties of 3'-nucleotidase of Leishmania donovani (1992), Biochem. J., 285, 41-46.
[Neubert 1990] Neubert, T.A.; Gottlieb, M. An inducible 3'-nucleotidase/nuclease from the trypanosomatid Crithidia luciliae. Purification and characterization (1990), J. Biol. Chem., 265, 7236-7242.
[Gbenle 1993] Gbenle, G.O. Characterization of a filtrable 3'-nucleotidase of Leishmania donovani (1993), Biochim. Biophys. Acta, 1203, 162-167.
[Uchida 1996] Uchida, H.; Wu, Y.D.; Sonoda, S.; Fukushima, S.; Fukuda, J.; Takahashi, I.; Maeda, S.; Nomura, A. Substrate properties of adenosine- and uridine-3'-phenylphosphonates for 3'-nucleotidase/nucleases (1996), Nucleosides Nucleotides, 15, 649-654.
[Campbell 1991] Campbell, T.A.; Zlotnick, G.W.; Neubert, T.A.; Sacci, J.B.; Gottlieb, M. Purification and characterization of 3'-nucleotidase/nuclease from promastigotes of Leishmania donovani (1991), Mol. Biochem. Parasitol., 47, 109-117.
[Shimada 1991] Shimada, H.; Inokuchi, N.; Koyama, T.; Irie, M. Purification and characterization of a nuclease from Lentinus edodes (1991), Chem. Pharm. Bull., 39, 2633-2637.
[Kazama 1990] Kazama, H.; Tabat, N.; Ohgi, K.; Irie, M. Purification and chacterization of a nuclease (3'-nucleotidase) from Penicillium sp. (1990), Chem. Pharm. Bull., 38, 3081-3085.
[Alleman 1990] Alleman, M.M.; Gottlieb, M. Crithidia lucilliae: starvation for purines and/or phosphate leads to the enhanced surface expression of a protein responsible for 3'-nucleotidase/nuclease activity (1990), Exp. Parasitol., 71, 146-157.
[BRENDA reference 651547] BRENDA reference 651547 
[Debrabant 2000] Debrabant, A.; Ghedin, E.; Dwyer, D.M. Dissection of the functional domains of the Leishmania surface membrane 3'-nucleotidase/nuclease, a unique member of the class I nuclease family (2000), J. Biol. Chem., 275, 16366-16372.
[Yamage 2000] Yamage, M.; Debrabant, A.; Dwyer, D.M. Molecular characterization of a hyperinducible, surface membrane-anchored, class I nuclease of a trypanosomatid parasite (2000), J. Biol. Chem., 275, 36369-36379.
[Debrabant 2001] Debrabant, A.; Bastien, P.; Dwyer, D.M. A unique surface membrane anchored purine-salvage enzyme is conserved among a group of primitive eukaryotic human pathogens (2001), Mol. Cell. Biochem., 220, 109-116.
[Proudfoot 2004] Proudfoot, M.; Kuznetsova, E.; Brown, G.; Rao, N.N.; Kitagawa, M.; Mori, H.; Savchenko, A.; Yakunin, A.F. General Enzymatic Screens Identify Three New Nucleotidases in Escherichia coli. Biochemical Characterization of SurE, YfbR, and Yjjg (2004), J. Biol. Chem., 279, 54687-54694.
[Yin 2007] Yin, Y.; Shimano, F.; Ashihara, H. Involvement of rapid nucleotide synthesis in recovery from phosphate starvation of Catharanthus roseus cells (2007), J. Exp. Bot., 58, 1025-1033.
[Pinchuk 2008] Pinchuk, G.E.; Ammons, C.; Culley, D.E.; Li, S.W.; McLean, J.S.; Romine, M.F.; Nealson, K.H.; Fredrickson, J.K.; Beliaev, A.S. Utilization of DNA as a sole source of phosphorus, carbon, and energy by Shewanella spp.: ecological and physiological implications for dissimilatory metal reduction (2008), Appl. Environ. Microbiol., 74, 1198-1208.
[Lakhal-Naouar 2008] Lakhal-Naouar, I.; Ben Achour-Chenik, Y.; Boublik, Y.; Meddeb, M.; Aamouri, A.; Fattoum, A.; Louzir, H.; Chenik, M. Identification and characterization of a new Leishmania major specific 3'nucleotidase/nuclease protein (2008), Biochem. Biophys. Res. Commun., 375, 54-58.
[Peres-Sampaio 2008] Peres-Sampaio, C.E.; de Almeida-Amaral, E.E.; Giarola, N.L.; Meyer-Fernandes, J.R. Leishmania amazonensis: effects of heat shock on ecto-ATPase activity (2008), Exp. Parasitol., 119, 135-143.
[Hatakeyama 2010] Hatakeyama, T.; Mizuno, K.; Kurosawa, S. Purification and properties of a nuclease from the fruit body of Tricholoma matsutake (2010), Biosci. Biotechnol. Biochem., 74, 206-208.
[Vieira 2011] Vieira, D.P.; Paletta-Silva, R.; Saraiva, E.M.; Lopes, A.H.; Meyer-Fernandes, J.R. Leishmania chagasi: an ecto-3'-nucleotidase activity modulated by inorganic phosphate and its possible involvement in parasite-macrophage interaction (2011), Exp. Parasitol., 127, 702-707.
[Paletta-Silva 2011] Paletta-Silva, R.; Vieira, D.P.; Vieira-Bernardo, R.; Majerowicz, D.; Gondim, K.C.; Vannier-Santos, M.A.; Lopes, A.H.; Meyer-Fernandes, J.R. Leishmania amazonensis: Characterization of an ecto-3'-nucleotidase activity and its possible role in virulence (2011), Exp. Parasitol., 129, 277-283.
[Guimaraes-Costa 2014] Guimaraes-Costa, A.B.; DeSouza-Vieira, T.S.; Paletta-Silva, R.; Freitas-Mesquita, A.L.; Meyer-Fernandes, J.R.; Saraiva, E.M. 3-nucleotidase/nuclease activity allows Leishmania parasites to escape killing by neutrophil extracellular traps (2014), Infect. Immun., 82, 1732-1740.
[Freitas-Mesquita 2016] Freitas-Mesquita, A.L.; Gomes, M.T.; Vieira, D.P.; Paes-Vieira, L.; Nascimento, M.T.; Lopes, A.H.; Meyer-Fernandes, J.R. Inhibitory effects promoted by 5'-nucleotides on the ecto-3'-nucleotidase activity of Leishmania amazonensis (2016), Exp. Parasitol., 169, 111-118 .
[Freitas-Mesquita 2017] Freitas-Mesquita, A.L.; Meyer-Fernandes, J.R. 3'nucleotidase/nuclease in protozoan parasites Molecular and biochemical properties and physiological roles (2017), Exp. Parasitol., 179, 1-6 .
[Lopez-Villamizar 2016] Lopez-Villamizar, I.; Cabezas, A.; Pinto, R.; Canales, J.; Ribeiro, J.; Cameselle, J.; Costas, M. The characterization of Escherichia coli CpdB as a recombinant protein reveals that, besides having the expected 3'-nucleotidase and 2,3-cyclic mononucleotide phosphodiesterase activities, it is also active as cyclic dinucleotide phosphodiesterase (2016), PLoS ONE, 11, e0148508 .